Ortholog: mediator of RNA polymerase II transcription subunit 1, fungi type
KEGG ortholog K15145
Symbol: MED1

## Functional classification
* KEGG Orthology (KO) > Brite Hierarchies > Protein families: genetic information processing > Transcription machinery
* Transcription machinery > Eukaryotic type > RNA polymerase II system > Mediator complex > Middle

## Genes in model organisms
* Saccharomyces cerevisiae (budding yeast): MED1

## References
* Kang JS et al. The structural and functional organization of the yeast mediator complex. J Biol Chem 276:42003-10 (2001) doi:10.1074/jbc.M105961200
